TRPC4AP (transient receptor potential cation channel, subfamily C, member 4 associated protein)
Signalling relations curated in SPIKE. Organism: Homo sapiens.

- Interacts with: TNFRSF1A (IP) [PMID 14585990, 16189514]; TRAF2 (IP) [PMID 16713569, 16876162]; IKBKG (IP) [PMID 16189514]